ADAMTS3 (Homo sapiens): relations recorded in Comparative Toxicogenomics Database
Gene-to-gene relations here were derived automatically, often by joining two papers through a shared chemical. They need not mean that one gene acts on the other.

ADAMTS3 has its expression controlled by NOG [PMID 27188386].
ADAMTS3 is affected by 2,3,7,8-tetrachlorodibenzodioxine [PMID 22298810]; 4,4'-sulfonyldiphenol [PMID 31601247]; CGP 52608 [PMID 28238834]; Copper [PMID 20971185]; N(alpha)-methyl-L-tryptophan [PMID 31054353]; O-methyleugenol [PMID 32234424]; S-(1,2-dichlorovinyl)-L-cysteine [PMID 35811015]; aflatoxin B1 [PMID 20106945, 27153756]; all-trans-retinoic acid [PMID 21934132]; belinostat [PMID 27188386]; benzo[a]pyrene [PMID 20106945, 27901495]; bisphenol A [PMID 31601247]; bisphenol F [PMID 31601247]; cyclosporin A [PMID 20106945]; dorsomorphin [PMID 27188386]; doxorubicin [PMID 29803840]; fulvestrant [PMID 31601247]; hydroquinone O-beta-D-glucopyranoside [PMID 17103032]; lead(0) [PMID 28903495]; lipopolysaccharide [PMID 35811015]; nickel atom [PMID 25583101]; nickel sulfate [PMID 22714537]; potassium chromate [PMID 22714537]; sodium dodecyl sulfate [PMID 31734321]; sunitinib [PMID 31533062].
ADAMTS3 is affected by trichostatin A [PMID 24935251, 26272509, 27188386]; valproic acid [PMID 23179753, 24383497, 24935251, 25979313, 26272509, 27188386 and 1 more]; vorinostat [PMID 26272509, 27188386].
ADAMTS3 is in a complex with RORA.